Organism: Homo sapiens
Source: PhosphoSitePlus regulatory sites

Modified sites with a known effect (2):
- S308 phosphorylation: SAPKPQTsPSPKRAT | function: activity, induced | process: carcinogenesis, induced; cell motility, induced; cell growth, induced; cell adhesion, induced; apoptosis, inhibited; transcription, induced; cytoskeletal reorganization | PMID 30123351; 30894654; 34636991
- S310 phosphorylation: PKPQTSPsPKRATKK | function: activity, induced | process: carcinogenesis, induced; cell motility, induced; cell growth, induced; cell adhesion, induced; apoptosis, inhibited; transcription, induced; cytoskeletal reorganization | PMID 30123351; 30894654; 34636991

Protein: CAP1 (cyclase associated actin cytoskeleton regulatory protein 1)
Protein type: Actin-binding; Cytoskeletal
UniProt: Q01518
